2-hydroxybiphenyl degradation (MetaCyc pathway; reactions matched in BKMS-react)

1. 2-hydroxybiphenyl + NADH + H+ + O2 = 2,3-dihydroxybiphenyl + NAD+ + H2O
   enzyme: 2-hydroxybiphenyl 3-monooxygenase (EC 1.14.13.44)
   note: natural substrates
   ids: KEGG R03964; MetaCyc 2-HYDROXYBIPHENYL-3-MONOOXYGENASE-RXN; BRENDA BR40417
2. biphenyl-2,3-diol + O2 = 2-hydroxy-6-oxo-6-phenylhexa-2,4-dienoate
   enzyme: 3,4-dihydroxy-9,10-secoandrosta-1,3,5(10)-triene-9,17-dione 4,5-dioxygenase (EC 1.13.11.25); biphenyl-2,3-diol 1,2-dioxygenase (EC 1.13.11.39)
   note: natural substrates
   ids: KEGG R03462; MetaCyc BIPHENYL-23-DIOL-12-DIOXYGENASE-RXN; SABIO-RK 3256; BRENDA BR40472
3. 2-hydroxy-6-oxo-6-phenylhexa-2,4-dienoate = 2,6-dioxo-6-phenylhexa-3-enoate
   enzyme: no enzyme assigned
   note: natural substrates
   ids: MetaCyc RXN-13319
4. 2,6-dioxo-6-phenylhexa-3-enoate + H2O = (2Z)-2-hydroxypenta-2,4-dienoate + benzoate + H+
   enzyme: 2,6-dioxo-6-phenylhexa-3-enoate hydrolase (EC 3.7.1.8)
   note: natural substrates
   ids: MetaCyc 3.7.1.8-RXN
Gene names in square brackets are Swiss-Prot proteins with that EC number.